MNXR130821: RXN-10772.c

Reaction: beta-D-Glcp-(1->6)-beta-D-Glcp (MNXM1107960) + H2O (WATER) = 2 beta-D-glucose (MNXM1364060)
Mass and charge balanced.
Compounds:
- beta-D-Glcp-(1->6)-beta-D-Glcp (MNXM1107960; chebi:71422), C12H22O11, charge 0, SMILES OC[C@H]1O[C@@H](OC[C@H]2O[C@@H](O)[C@H](O)[C@@H](O)[C@@H]2O)[C@H](O)[C@@H](O)[C@@H]1O
- H2O (WATER; mnx:WATER), H2O, charge 0, SMILES [H]O[H]
- beta-D-glucose (MNXM1364060; chebi:15903), C6H12O6, charge 0, SMILES OC[C@H]1O[C@@H](O)[C@H](O)[C@@H](O)[C@@H]1O
EC numbers: 3.2.1.21 (beta-glucosidase); 3.2.1.58 (glucan 1,3-beta-glucosidase)

The same reaction in each source database:
- SABIO-RK 11820: H2O + Gentiobiose = 2 beta-D-Glucose
- ModelSEED rxn21111 (RXN-10772.c): H2O + Gentiobiose = 2 beta-D-Glucose
